Enzyme: 6-hydroxy-3-succinoylpyridine 3-monooxygenase
EC 1.14.13.163
Class: Oxidoreductases > Acting on paired donors, with incorporation or reduction of molecular oxygen > With NADH or NADPH as one donor, and incorporation of one atom of oxygen into the other donor
Systematic name: 4-(6-hydroxypyridin-3-yl)-4-oxobutanoate,NADH:oxygen oxidoreductase (3-hydroxylating, succinate semialdehyde releasing)
Also called: 6-hydroxy-3-succinoylpyridine hydroxylase; hspA (gene name); hspB (gene name)

Reaction:
4-(6-hydroxypyridin-3-yl)-4-oxobutanoate + 2 NADH + 2 H+ + O2 = 2,5-dihydroxypyridine + succinate semialdehyde + 2 NAD+ + H2O

Reactions in KEGG:
6-Hydroxy-3-succinoylpyridine + 2 NADH + 2 H+ + Oxygen <=> 2,5-Dihydroxypyridine + Succinate semialdehyde + 2 NAD+ + H2O (R09472)

Substrates:
4-(6-hydroxypyridin-3-yl)-4-oxobutanoate; NADH; H+; O2

Products:
2,5-dihydroxypyridine; succinate semialdehyde; NAD+; H2O

Pathways:
Nicotinate and nicotinamide metabolism (map00760)
Metabolic pathways (map01100)
Microbial metabolism in diverse environments (map01120)

Comment:
The enzyme catalyses a reaction in the nicotine degradation pathway of Pseudomonas species. One of the enzymes from the soil bacterium Pseudomonas putida S16 contains an FAD cofactor [2].

Orthologs:
6-hydroxy-3-succinoylpyridine 3-monooxygenase (hspA, K15359)
6-hydroxy-3-succinoylpyridine 3-monooxygenase (hspB, K18276)

History:
EC 1.14.13.163 created 2012

References:
Tang H et al. A novel gene, encoding 6-hydroxy-3-succinoylpyridine hydroxylase, involved in nicotine degradation by Pseudomonas putida strain S16. Appl Environ Microbiol 74:1567-74 (2008) PMID:18203859
Tang H et al. A novel NADH-dependent and FAD-containing hydroxylase is crucial for nicotine degradation by Pseudomonas putida. J Biol Chem 286:39179-87 (2011) PMID:21949128
